Reaction: 1,2-Diacyl-sn-glycerol(16:1(9Z)/16:0) + Cis-octadec-11-enoyl-[acyl-carrier protein] (n-C18:1) = Triacylglycerol (16:1(9Z)/16:0/18:1(9Z)) + acyl carrier protein
Not balanced or not checked.

The same reaction in each source database:
- BiGG: Acyl carrier protein + Triacylglycerol (16:1(9Z)/16:0/18:1(9Z)) = Cis-octadec-11-enoyl-[acyl-carrier protein] (n-C18:1) + 1,2-Diacyl-sn-glycerol(16:1(9Z)/16:0)

Names: Acyl-ACP: diacylglycerol acyltransferase (16:1(9Z)/16:0/18:1(9Z))

Source identifiers: BiGG AACPDAGAT_HDE_PALM_OLE_h
MetaNetX MNXR154166
